Cell wall polysaccharide biosynthesis in Arabidopsis thaliana (Mouse-ear cress)

Class: Cell wall biogenesis

Member: Putative UDP-arabinose 4-epimerase 2, gene At2g34850, UniProt O64749, EC 5.1.3.5
  UDP-beta-L-arabinopyranose = UDP-alpha-D-xylose [RHEA:11320]
  Cofactors: NAD(+)
  Location: Golgi apparatus, Golgi stack membrane; Single-pass type II membrane protein
Member: Probable UDP-arabinose 4-epimerase 3, gene At4g20460, UniProt Q9SUN3, EC 5.1.3.5
  UDP-beta-L-arabinopyranose = UDP-alpha-D-xylose [RHEA:11320]
  Cofactors: NAD(+)
  Location: Golgi apparatus, Golgi stack membrane; Single-pass type II membrane protein
Member: Putative UDP-arabinose 4-epimerase 4, gene At5g44480, UniProt Q9FI17, EC 5.1.3.5
  UDP-beta-L-arabinopyranose = UDP-alpha-D-xylose [RHEA:11320]
  Cofactors: NAD(+)
  Location: Golgi apparatus, Golgi stack membrane; Single-pass type II membrane protein
Member: UDP-arabinose 4-epimerase 1, gene MUR4 (At1g30620), UniProt Q9SA77, EC 5.1.3.5
  UDP-beta-L-arabinopyranose = UDP-alpha-D-xylose [RHEA:11320] PMID:12566589
  Cofactors: NAD(+)
  Location: Golgi apparatus, Golgi stack membrane; Single-pass type II membrane protein
  Evidence for the pathway: curator inference
Member: Bifunctional UDP-glucose 4-epimerase and UDP-xylose 4-epimerase 1, gene UGE1 (At1g12780), UniProt Q42605, EC 5.1.3.2, 5.1.3.5
  UDP-alpha-D-glucose = UDP-alpha-D-galactose [RHEA:22168] PMID:16644739, PMID:17496119, PMID:19754426, PMID:8615692
  UDP-beta-L-arabinopyranose = UDP-alpha-D-xylose [RHEA:11320] PMID:19754426
  Cofactors: NAD(+)
  Regulation: Strongly inhibited by UDP.
  Location: Cytoplasm
Member: Bifunctional UDP-glucose 4-epimerase and UDP-xylose 4-epimerase 3, gene UGE3 (At1g63180), UniProt Q8LDN8, EC 5.1.3.2, 5.1.3.5
  UDP-alpha-D-glucose = UDP-alpha-D-galactose [RHEA:22168] PMID:16644739, PMID:17496119, PMID:19754426
  UDP-beta-L-arabinopyranose = UDP-alpha-D-xylose [RHEA:11320] PMID:19754426
  Cofactors: NAD(+)
  Regulation: Strongly inhibited by UDP.
